Pathway figure: Cross-Talk between Polyphenols and the Target Enzymes Related to Oxidative Stress-Induced Thyroid Cancer
Paper: The Cross-Talk between Polyphenols and the Target Enzymes Related to Oxidative Stress-Induced Thyroid Cancer. Shabnam Heydarzadeh, et al. Oxid Med Cell Longev. 2022;2022:2724324. PMC9098327, F4
Automatic matches of the figure's words to Homo sapiens gene names (unchecked): NQO1, CAT, MAF, RBX1, CUL3, AHR

Caption: Antioxidative and anti-inflammatory effects of polyphenols in relation to Nrf2 pathway. The molecular mechanisms of activation of the Keap1-Nrf2 system by polyphenolic compounds are shown in this figure. Under normal condition, the excess uptake of iodide through the cell membrane was inhibited via Nrf2 activation, and on the other hand, in thyroid cancer condition, oxidative stress was inhibited via antioxidant enzymes.
